Organism: Homo sapiens
Assembly: Heterodimer

Components:
- THRB (Thyroid hormone receptor beta, UniProt P10828), 1 copy
- RXRA (Retinoic acid receptor RXR-alpha, UniProt P19793), 1 copy

Ligands: L-thyroxine (CHEBI:18332); triiodothyronine (CHEBI:28774)
PDB structures: 2nll
Evidence: physical interaction evidence used in manual assertion (ECO:0000353); intact:EBI-8614814
References: PMID 7746322, PMID 21804933, PMID 1310350

Complex: RXRalpha-TRbeta nuclear hormone receptor complex
Complex Portal accession: CPX-654
Also called: Thyroid hormone receptor complex; NR2B1-NR1A2 complex

Member of the nuclear receptor family of ligand-regulated transcription factor complexes controlling the expression of numerous genes with a role in cellular differentiation, proliferation and apoptosis. Thyroid hormone receptors (TRs) regulate gene expression in response to thyroid hormone, predominantly triiodothyronine, T3. Thyroid hormones are essential for early development and also for metabolic balance. The 9-cis retinoic acid receptor (retinoid X receptor, RXR) is an important member of the nuclear receptor family because it forms heterodimers with many other receptors, including the all-trans retinoic acid receptor (RAR). Receptors bind to T3 response elements (TREs) via their DNA-binding domains (DBD) and contain a C-terminal ligand-binding domain (LBD) that binds the hormone. Both THRB isoforms contribute to T3 feedback on thyrotropin-releasing hormone (TRH), with THRB1 having a more important role in the activation of TRH transcription. Unliganded receptor generally represses basal transcription. Unliganded receptor generally represses basal transcription. RXRA-THRB is a non-permissive receptor that cannot be activated by an RXR agonist but only by an agonist of the dominant partner receptor, THRB. Binding of THRB induces a conformation changes which allosterically silences RXR. Upon ligand binding, the LBD undergoes a conformational change that results in the release of corepressors, the recruitment of coactivators, and the activation of transcription.

Properties: All RXR heterodimers cooperatively bind response elements composed of two hexameric half-sites arranged in a direct repeat configuration with characteristic inter-half-site spacings of 1-5 base-pairs (known as DR1-DR5, respectively), giving the complex specificity for a 12-mer motif. DR motifs are asymmetric and can be read in one direction only. RXR-TR complexes preferentially bind DR4 and may also bind to inverted repeats. RXR and partner nuclear receptors first dimerize, then bind to the DNA which involves polar functional groups in the minor grooves of DNA, as well as a well-ordered hydration spine associating with the DNA structure. A minor groove compression at the protein-protein junction is also electrostatically favorable. DR4 DNA accommodates the RXR-TR DBD heterodimer as B-form DNA without significant distortion. The four intervening base pairs in the DNA response element place the centers of the hexameric repeats ten base pairs apart, nearly one full turn of the DNA helix. The bound DBDs engage the major grooves of successive repeats with the same geometry, placing them on the same face of the DR4 target. Contacts between the RXR DBD and the TR DBD straddle the minor groove of the spacer. Residues from the second zinc molecule of the RXR DBD are positioned at the upstream side of the interface, and interact with residues from the first zinc module and the T region of the TR DBD.

Gene Ontology: thyroid hormone binding (GO:0070324); mRNA transcription from RNA polymerase II promoter (GO:0042789); sequence-specific DNA binding (GO:0043565); RNA polymerase II transcription factor complex (GO:0090575); retinoic acid-responsive element binding (GO:0044323); positive regulation of transcription from RNA polymerase II promoter (GO:0045944); DNA-binding transcription factor activity, RNA polymerase II-specific (GO:0000981); positive regulation of thyroid hormone mediated signaling pathway (GO:0002157)